Organism: Arabidopsis thaliana
Source: PlantGSEA

Genes (93):
- AAP4 (amino acid permease 4)
- ADH1 (alcohol dehydrogenase 1)
- AMY3 (alpha-amylase-like 3)
- AT1G14120 (2-oxoglutarate (2OG) and Fe(II)-dependent oxygenase superfamily protein)
- AT1G21140 (Vacuolar iron transporter (VIT) family protein)
- AT1G21440 (Phosphoenolpyruvate carboxylase family protein)
- AT1G33055 (uncharacterized protein)
- AT1G47400 (uncharacterized protein)
- AT1G69050 (uncharacterized protein)
- AT1G76800 (Vacuolar iron transporter (VIT) family protein)
- AT1G79470 (Aldolase-type TIM barrel family protein)
- AT2G01970 (Endomembrane protein 70 protein family)
- AT2G05540 (Glycine-rich protein family)
- AT2G21640 (marker for oxidative stress response protein)
- AT2G31790 (UDP-Glycosyltransferase superfamily protein)
- AT2G43535 (Scorpion toxin-like knottin superfamily protein)
- AT3G01490 (Protein kinase superfamily protein)
- AT3G10040 (sequence-specific DNA binding transcription factor)
- AT3G16800 (Protein phosphatase 2C family protein)
- AT3G20370 (TRAF-like family protein)
- AT3G25190 (Vacuolar iron transporter (VIT) family protein)
- AT3G47650 (DnaJ/Hsp40 cysteine-rich domain superfamily protein)
- AT4G20460 (NAD(P)-binding Rossmann-fold superfamily protein)
- AT4G24110 (NADP-specific glutamate dehydrogenase)
- AT4G27450 (aluminum induced protein with YGL and LRDR motifs)
- AT4G29690 (Alkaline-phosphatase-like family protein)
- AT4G29700 (Alkaline-phosphatase-like family protein)
- AT4G30660 (Low temperature and salt responsive protein family)
- AT4G31330 (transmembrane protein, putative (Protein of unknown function, DUF599))
- AT4G33070 (Thiamine pyrophosphate dependent pyruvate decarboxylase family protein)
- AT5G05960 (Bifunctional inhibitor/lipid-transfer protein/seed storage 2S albumin superfamily protein)
- AT5G15120 (2-aminoethanethiol dioxygenase, putative (DUF1637))
- AT5G25840 (DUF1677 family protein (DUF1677))
- AT5G38030 (MATE efflux family protein)
- AT5G51010 (Rubredoxin-like superfamily protein)
- AT5G51440 (HSP20-like chaperones superfamily protein)
- AtCDC48B (ATPase, AAA-type, CDC48 protein)
- BCAT4 (branched-chain aminotransferase4)
- BHLH101 (basic helix-loop-helix (bHLH) DNA-binding superfamily protein)
- bHLH39 (basic helix-loop-helix (bHLH) DNA-binding superfamily protein)
- BXL2 (beta-xylosidase 2)
- CGLD27 (DUF1230 family protein (DUF1230))
- CML38 (calmodulin-like 38)
- COR413-PM1 (cold regulated 413 plasma membrane 1)
- CYP705A19 (cytochrome P450, family 705, subfamily A, polypeptide 19)
- CYP79B3 (cytochrome P450, family 79, subfamily B, polypeptide 3)
- CYP83A1 (cytochrome P450, family 83, subfamily A, polypeptide 1)
- CYP94B1 (cytochrome P450, family 94, subfamily B, polypeptide 1)
- DTX35 (detoxifying efflux carrier 35)
- ELIP1 (Chlorophyll A-B binding family protein)
- ENH1 (rubredoxin family protein)
- EXPA15 (expansin A15)
- FER1 (ferretin 1)
- FRD3 (MATE efflux family protein)
- FSD1 (Fe superoxide dismutase 1)
- GGP1 (Class I glutamine amidotransferase-like superfamily protein)
- GI (gigantea protein (GI))
- GLX1 (glyoxalase/bleomycin resistance protein/dioxygenase superfamily protein)
- GSTU20 (glutathione S-transferase TAU 20)
- GSTU6 (glutathione S-transferase tau 6)
- HSP90.1 (heat shock-like protein)
- IMS2 (2-isopropylmalate synthase 2)
- IPMI1 (isopropylmalate isomerase 1)
- IPMI2 (isopropylmalate isomerase 2)
- JAL33 (Mannose-binding lectin superfamily protein)
- LBD41 (LOB domain-containing protein 41)
- LHCA4 (light-harvesting chlorophyll-protein complex I subunit A4)
- LSU1 (response to low sulfur 1)
- LSU2 (response to low sulfur 2)
- MAM1 (methylthioalkylmalate synthase 1)
- MAPKKK16 (mitogen-activated protein kinase kinase kinase 16)
- MLP43 (MLP-like protein 43)
- NRAMP4 (natural resistance associated macrophage protein 4)
- OPT3 (oligopeptide transporter)
- ORG1 (OBP3-responsive protein 1)
- PAP8 (purple acid phosphatase 8)
- PDE345 (Aldolase superfamily protein)
- PDF2.1 (Scorpion toxin-like knottin superfamily protein)
- PMZ (zinc finger (AN1-like) family protein)
- PSY (PHYTOENE SYNTHASE)
- PYE (basic helix-loop-helix (bHLH) DNA-binding superfamily protein)
- SIAR1 (nodulin MtN21 /EamA-like transporter family protein)
- SIP1 (seed imbibition 1)
- SPX1 (SPX domain-containing protein 1)
- ST2A (sulfotransferase 2A)
- STO (B-box zinc finger family protein)
- SULTR1;2 (sulfate transporter 1;2)
- SUS4 (sucrose synthase 4)
- THIC (thiaminC)
- TPR12 (Tetratricopeptide repeat (TPR)-like superfamily protein)
- UMAMIT41 (nodulin MtN21 /EamA-like transporter family protein)
- XTH31 (xyloglucan endo-transglycosylase-related 8)
- ZIF1 (zinc induced facilitator 1)

Diff-PYE response genes: genes that are upregulated or down-regulated between wild-type and pye-1 mutants under -Fe..--Microarry analysis of wild-type and pye-1 mutants after 24 hours of exposure to +Fe or –Fe media. (Table S3 PubmedID:20675571)

Gene set: LONG_WT/PYE-1-MUTANT-UNDER(-FE)_DIFF
Global population increases and climate change underscore the need for better comprehension of how plants acquire and process nutrients such as iron. Using cell type-specific transcriptional profiling, we identified a pericycle-specific iron deficiency response and a bHLH transcription factor, POPEYE (PYE), that may play an important role in this response. Functional analysis of PYE suggests that it positively regulates growth and development under iron-deficient conditions. Chromatin immunoprecipitation-on-chip analysis and transcriptional profiling reveal that PYE helps maintain iron homeostasis by regulating the expression of known iron homeostasis genes and other genes involved in transcription, development, and stress response. PYE interacts with PYE homologs, including IAA-Leu Resistant3 (ILR3), another bHLH transcription factor that is involved in metal ion homeostasis. Moreover, ILR3 interacts with a third protein, BRUTUS (BTS), a putative E3 ligase protein, with metal ion binding and DNA binding domains, which negatively regulates the response to iron deficiency. PYE and BTS expression is also tightly coregulated. We propose that interactions among PYE, PYE homologs, and BTS are important for maintaining iron homeostasis under low iron conditions
Authors: Liming Lai and Xijin Ge
Collection: Literature
